Proteins that act on one lipid class (a kind of Hexosyl ceramide), from SwissLipids.
SMILES: CCCCCCCCCCCCC\C=C\[C@@H](O)[C@H](CO[C@@H]1O[C@H](CO)[C@@H](O)[C@H](O)[C@H]1O)NC([*])=O

Proteins acting on it or on its members in Homo sapiens (Human): ABCB1 (ATP-dependent translocase ABCB1), UGCG (Ceramide glucosyltransferase), B4GALT6 (Beta-1,4-galactosyltransferase 6), GBA2 (Non-lysosomal glucosylceramidase), GBA1 (Lysosomal acid glucosylceramidase), GBA3 (Cytosolic beta-glucosidase)
Proteins acting on it or on its members in Mus musculus (Mouse): B4galt5 (Beta-1,4-galactosyltransferase 5), Gba2 (Non-lysosomal glucosylceramidase), B4galt6 (Beta-1,4-galactosyltransferase 6), Gba1 (Lysosomal acid glucosylceramidase), Abcb1a (ATP-dependent translocase ABCB1)
Proteins acting on it or on its members in Xenopus laevis (African clawed frog): ugcg-a (Ceramide glucosyltransferase-A)
Proteins acting on it or on its members in Rattus norvegicus (Rat): B4galt6 (Beta-1,4-galactosyltransferase 6), Ugcg (Ceramide glucosyltransferase)

The entry described above is Glucosyl ceramide (d18:1(4E)).